Regulator: COL3A1
Type: protein
Organism: Homo sapiens
Identifier: P02461
Protein name: Collagen alpha-1(III) chain

Targets:
1. COL3A1 up-regulates ECM_synthesis (phenotype). PMID 21949456
2. COL3A1 up-regulates the activity of ADGRG1 by binding. PMID 22238662